MNXR143047: O6 antigen x4 core oligosaccharide lipid A exchange

Reaction: O6 antigen x4 core oligosaccharide lipid A [side 1] = O6 antigen x4 core oligosaccharide lipid A [side 2]
Mass and charge balanced. Transport between compartments.

The same reaction in each source database:
- BiGG EX_o6a4colipa_e (O6 antigen x4 core oligosaccharide lipid A exchange): O6 antigen x4 core oligosaccharide lipid A O225H390N2O120P2 [model boundary] = O6 antigen x4 core oligosaccharide lipid A O225H390N2O120P2 [extracellular]
